Type XI RTKs: TAM (TYRO3-, AXL- and MER-TK) receptor family
Class: catalytic receptor

Members:
- AXL receptor tyrosine kinase: AXL (AXL receptor tyrosine kinase)
- TYRO3 protein tyrosine kinase: TYRO3 (TYRO3 protein tyrosine kinase)
- MER proto-oncogene, tyrosine kinase: MERTK (MER proto-oncogene, tyrosine kinase)